MNXR205658: reaction in the MetaNetX namespace

Reaction: (Gal)1 (GalNAc)1 (GlcNAc)1 (Ser/Thr)1 (MNXM1563767) [side 1] = (Gal)1 (GalNAc)1 (GlcNAc)1 (Ser/Thr)1 (MNXM1563767) [side 2]
Mass and charge balanced. Transport between compartments.
Compounds:
- (Gal)1 (GalNAc)1 (GlcNAc)1 (Ser/Thr)1 (MNXM1563767; vmhM:M01872), C25H39N5O29P5*3, charge 0, SMILES [*][C@@H]1O[C@H](COP(=O)(O)O[C@H]2[C@@H](O)[C@H]([*])O[C@@H]2COP(=O)(O)O[C@H]2[C@@H](O)[C@H]([*])O[C@@H]2COP(=O)(O)OP(=O)(O)OP(=O)(O)OC[C@H]2O[C@@H](N3C=NC4=C3N=C(N)NC4=O)[C@H](O)[C@@H]2O)[C@@H](O)[C@H]1O

The same reaction in each source database:
- VMH HMR_7182: (Gal)1 (GalNAc)1 (GlcNAc)1 (Ser/Thr)1 [Golgi] => (Gal)1 (GalNAc)1 (GlcNAc)1 (Ser/Thr)1 [extracellular]
